Data on one enzyme class from the literature (BRENDA) (part 7 of 7)
Reaction: ATP + 1-phosphatidyl-1D-myo-inositol = ADP + 1-phosphatidyl-1D-myo-inositol 4-phosphate
Natural substrates and products in Cricetulus griseus: ATP + 1-phosphatidyl-1D-myo-inositol -> ADP + 1-phosphatidyl-1D-myo-inositol 4-phosphate [Banerji 2010]
Cofactors in Cricetulus griseus: ATP [Banerji 2010]
Metals and ions in Cricetulus griseus: Mg2+ (required) [Banerji 2010]
Activators (+) in Cricetulus griseus: 25-hydroxycholesterol (activates Golgi/endosome-associated PI4K activity, PI4K activation by 25-hydroxycholesterol is dependent on oxysterol binding protein, overview) [Banerji 2010]; oxysterol binding protein (activates Golgi/endosome-associated PI4K activity, required for PI4K activation by 25-hydroxycholesterol, overview) [Banerji 2010]
Function in Cricetulus griseus: physiological function (phosphatidylinositol 4-kinase IIalpha is required for oxysterol binding protein-dependent activation of sphingomyelin synthesis in the Golgi apparatus, overview) [Banerji 2010]
Expression in Cricetulus griseus: inactivation of isozymes PI4KIIalpha and PI4KIIabeta by expression of siRNAs in CHO cells and by RNAi [Banerji 2010]
Localisation in Cricetulus griseus: endosome [Banerji 2010]; Golgi apparatus [Banerji 2010]; Golgi membrane [Banerji 2010]
Source tissue in Cricetulus griseus: CHO cell [Banerji 2010]
Cloning in Cricetulus griseus: isozymes PI4KIIalpha or PI4KIIIbeta [Banerji 2010]
Substrates and products in Oryctolagus cuniculus: ATP + 1-phosphatidyl-1D-myo-inositol -> ADP + 1-phosphatidyl-1D-myo-inositol 4-phosphate [Tuazon 1987]
Metals and ions in Oryctolagus cuniculus: Mg2+ (the three enzyme forms are completely dependent on Mg2+, optimal activity at 4-10 mM) [Tuazon 1987]
Inhibitors (-) in Oryctolagus cuniculus: Mg2+ (above 20 mM PI kinase I and II are inhibited. PI kinase III is only slightly inhibited at 50 mM) [Tuazon 1987]; NaCl (above 0.1 mM) [Tuazon 1987]
KM in Oryctolagus cuniculus: 0.1 mM for ATP (PI kinase I) [Tuazon 1987]; 0.1-0.15 mM for ATP (PI kinase III) [Tuazon 1987]; 0.2 mM for ATP (PI kinase II) [Tuazon 1987]
Localisation in Oryctolagus cuniculus: cytosol [Tuazon 1987]
Source tissue in Oryctolagus cuniculus: reticulocyte [Tuazon 1987]
pH optimum in Oryctolagus cuniculus: 6.5-7.5 (PI kinase III) [Tuazon 1987]; 7.5-9 (PI kinase I) [Tuazon 1987]; 9 (PI kinase II) [Tuazon 1987]
pH range in Oryctolagus cuniculus: 6-8.5 (pH 7.5: about 75% of maximal activity, pH 10.5: about 40% of maximal activity, PI kinase III) [Tuazon 1987]; 7.5-10.5 (pH 7.5: about 50% of maximal activity, pH 10.5: about 65% of maximal activity, PI kinase I) [Tuazon 1987]
Purification in Oryctolagus cuniculus: PI kinase I, II and III [Tuazon 1987]
Substrates and products in Tatlockia micdadei: ATP + 1-phosphatidyl-1D-myo-inositol -> ADP + 1-phosphatidyl-1D-myo-inositol 4-phosphate [Saha 1989]
Metals and ions in Tatlockia micdadei: Ca2+ (divalent cation requirement is best satisfied by Mg2+ and Ca2+) [Saha 1989]; Mg2+ (divalent cation requirement is best satisfied by Mg2+ and Ca2+) [Saha 1989]
Activators (+) in Tatlockia micdadei: octyl beta-D-glucoside (10-20 mM, stimulates) [Saha 1989]; Triton X-100 (0.25-0.5%, stimulates) [Saha 1989]
Inhibitors (-) in Tatlockia micdadei: phosphatidylcholine (0.6 mM, 45% inhibition) [Saha 1989]; phosphatidylethanolamine (0.6 mM, 67% inhibition) [Saha 1989]; phosphatidylglycerol (0.6 mM, 68% inhibition) [Saha 1989]; phosphatidylinositol 4,5-bisphosphate (0.6 mM, 50% inhibition) [Saha 1989]; phosphatidylinositol 4-phosphate (0.6 mM, 80% inhibition) [Saha 1989]; phosphatidylserine (0.6 mM, 28% inhibition) [Saha 1989]
KM in Tatlockia micdadei: 1.5 mM for ATP (pH 7.2, 37°C) [Saha 1989]
pH optimum in Tatlockia micdadei: 7 [Saha 1989]
Natural substrates and products in Drosophila melanogaster: ATP + 1-phosphatidyl-1D-myo-inositol -> ADP + 1-phosphatidyl-1D-myo-inositol 4-phosphate [Burgess 2012]
Cofactors in Drosophila melanogaster: ATP [Burgess 2012]
Metals and ions in Drosophila melanogaster: Mg2+ (required) [Burgess 2012]
Function in Drosophila melanogaster: malfunction (in PI4KII mutants, mucin-containing glue granules fail to reach normal size, with glue protein aberrantly accumulating in enlarged Rab7-positive late endosomes. PI4KIIDELTA mutants reveal small glue granules of grossly normal morphology, PI4KIIDELTA cells also exhibited large vacuolated structures not observed in wild-type, phenotype, overview. Retromer localization and dynamics are altered in PI4KIIDELTA mutants) [Burgess 2012]; metabolism (formation of PI4KII-containing endosomal tubules is independent of retromer or AP-3 function, but retromer dynamics at LEs depends on PI4KII) [Burgess 2012]; physiological function (phosphatidylinositol 4-phosphate is a key regulator of membrane trafficking. Specific requirement for PI4KII emerged in larval salivary glands. In the Golgi, PI4KII is required for sorting of glue granule cargo and the granule-associated SNARE Snap24. In endosomes, it is required for normal retromer dynamics and for formation of tubular endosomes that are likely to be involved in retrieving Snap24 and lysosomal enzyme receptor protein from late endosomes to the trans-Golgi network. PI4KII in flies thus reveals a role for PI4KII in regulating the fidelity of granule protein trafficking in secretory tissues, PI4KII catalytic activity is required for granule biogenesis and normal endosome size, overview) [Burgess 2012]
Localisation in Drosophila melanogaster: endosome (dynamic tubular, PI4KII) [Burgess 2012]; Golgi apparatus (PI4KII) [Burgess 2012]; PI4KII localizes to the Golgi and to a dynamic tubular endosomal network [Burgess 2012]
Source tissue in Drosophila melanogaster: salivary gland [Burgess 2012]
Natural substrates and products in Trypanosoma cruzi: ATP + 1-phosphatidyl-1D-myo-inositol -> ADP + 1-phosphatidyl-1D-myo-inositol 4-phosphate [Gimenez 2015]
Metals and ions in Trypanosoma cruzi: Mg2+ (the optimum concentration is 3 mM) [Gimenez 2015]; not affected by micromolar Ca2+ concentrations [Gimenez 2015]
Activators (+) in Trypanosoma cruzi: Triton X-100 (60% increase of activity at 1 mM) [Gimenez 2015]
Inhibitors (-) in Trypanosoma cruzi: Ca2+ (inhibitory at millimolar concentrations) [Gimenez 2015]; deoxycholate (complete inhibition at 0.5 mM) [Gimenez 2015]; Mg2+ (inhibitory at concentrations above 5 mM) [Gimenez 2015]; not affected by adenosine [Gimenez 2015]
Localisation in Trypanosoma cruzi: membrane [Gimenez 2015]
Source tissue in Trypanosoma cruzi: epimastigote [Gimenez 2015]
Natural substrates and products in Nicotiana benthamiana: ATP + 1-phosphatidyl-1D-myo-inositol -> ADP + 1-phosphatidyl-1D-myo-inositol 4-phosphate [Mansi 2019]
Substrates and products in Nicotiana benthamiana: the enzyme lacks lipid kinase activity [Mansi 2019]
Function in Nicotiana benthamiana: malfunction (downregulation of enzyme expression negatively affects chilli leaf curl virus pathogenesis in Nicotiana benthamiana) [Mansi 2019]; physiological function (the enzyme is a susceptible factor, which is required by chilli leaf curl virus for pathogenesis) [Mansi 2019]
Localisation in Nicotiana benthamiana: cytoplasm [Mansi 2019]; cytoplasmic membrane [Mansi 2019]; nucleus (the chilli leaf curl virus Rep protein directly interacts with PI4KII protein and influences nuclear occurrence of the enzyme) [Mansi 2019]
Subunits in Nicotiana benthamiana: x * 74000, SDS-PAGE [Mansi 2019]
Substrates and products in Triticum aestivum: ATP + 1-phosphatidyl-1D-myo-inositol -> ADP + 1-phosphatidyl-1D-myo-inositol 4-phosphate [Sommarin 1988]
Metals and ions in Triticum aestivum: Mg2+ (required) [Sommarin 1988]; Mn2+ (can partially substitute for Mg2+) [Sommarin 1988]
Inhibitors (-) in Triticum aestivum: Ca2+ (inhibits in the presence of Mg2+) [Sommarin 1988]
Localisation in Triticum aestivum: plasma membrane [Sommarin 1988]
Source tissue in Triticum aestivum: root (dark grown) [Sommarin 1988]; shoot (dark grown) [Sommarin 1988]
pH optimum in Triticum aestivum: 6.5-7 (phosphorylation of endogenous 1-phosphatidyl-1D-myo-inositol without Triton X-100) [Sommarin 1988]; 6.5-8.6 (phosphorylation of endogenous 1-phosphatidyl-1D-myo-inositol without 0.01% Triton X-100) [Sommarin 1988]
Natural substrates and products in Canis lupus familiaris: ATP + 1-phosphatidyl-1D-myo-inositol -> ADP + 1-phosphatidyl-1D-myo-inositol 4-phosphate (PI4KIIalpha contributes to the compartment regulation of phosphatidylinositol 4-phosphate synthesis within the Golgi complex) [Weixel 2005]; ATP + 1-phosphatidyl-1D-myo-inositol -> ADP + 1-phosphatidyl-1D-myo-inositol 4-phosphate (PI4KIIIbeta contributes to the compartment regulation of phosphatidylinositol 4-phosphate synthesis within the Golgi complex) [Weixel 2005]
Localisation in Canis lupus familiaris: Golgi apparatus (PI4KIIalpha colocalizes with markers of the trans-Golgi network) [Weixel 2005]; Golgi apparatus (PI4KIIIbeta is enriched in early Golgi compartments) [Weixel 2005]
Source tissue in Canis lupus familiaris: MDCK cell (Madin-darby canine kidney cell) [Weixel 2005]
Substrates and products in Oryza sativa: ATP + 1-phosphatidyl-1D-myo-inositol -> ADP + 1-phosphatidyl-1D-myo-inositol 4-phosphate [Lou 2006]
Cofactors in Oryza sativa: ATP [Lou 2006]
Localisation in Oryza sativa: membrane [Lou 2006]
Molecular weight in Oryza sativa: 44000 Da (SDS-PAGE) [Lou 2006]; 46730 Da (calculated from amino acid sequence) [Lou 2006]
Cloning in Oryza sativa: expressed in Escherichia coli Rosetta (DE3) cells [Lou 2006]
Purification in Oryza sativa: Ni-NTA affinity chromatography [Lou 2006]
Natural substrates and products in Fusarium graminearum: ATP + 1-phosphatidyl-1D-myo-inositol -> ADP + 1-phosphatidyl-1D-myo-inositol 4-phosphate [Chen 2020]
Function in Fusarium graminearum: malfunction (an enzyme-deficient mutant displays defects in vegetative growth, deoxynivalenol production and pathogenicity. Furthermore, the deletion mutant also exhibits increased resistance to osmotic (NaCl, KCl and sorbitol), oxidative (H2O2) and cell wall (Congo Red and SDS) stresses) [Chen 2020]; physiological function (the enzyme plays an important role in endocytosis and is involved in the pathogenicity of Fusarium graminearum. The enzyme contributes significantly to the production of deoxynivalenol and phosphatidylinositol 4-phosphate on endosomes) [Chen 2020]
Localisation in Fusarium graminearum: endosome [Chen 2020]; vacuole [Chen 2020]
Substrates and products in Trypanosoma brucei: ATP + 1-phosphatidyl-1D-myo-inositol -> ADP + 1-phosphatidyl-1D-myo-inositol 4-phosphate [Rodgers 2007]
Cofactors in Trypanosoma brucei: ATP [Rodgers 2007]
Localisation in Trypanosoma brucei: vesicle [Rodgers 2007]
Molecular weight in Trypanosoma brucei: 66000 Da (calculated from amino acid sequence) [Rodgers 2007]
Cloning in Trypanosoma brucei: expressed in COS-7 cells [Rodgers 2007]
Inhibitors (-) in Chlorocebus sabaeus: LY294002 (treatment inhibits SARS-CoV S-mediated entry into VeroE6 cells) [Yang 2012]; Wortmannin (treatment inhibits SARS-CoV S-mediated entry into VeroE6 cells) [Yang 2012]
Function in Chlorocebus sabaeus: malfunction (knockdown of isozyme phosphatidylinositol 4-kinase IIIbeta inhibits SARS-CoV S-mediated entry into VeroE6 cells) [Yang 2012]; physiological function (isozyme phosphatidylinositol 4-kinase IIIbeta is required for severe acute respiratory syndrome coronavirus spike-mediated cell entry, overview) [Yang 2012]
Source tissue in Chlorocebus sabaeus: Vero-E6 cell [Yang 2012]
Natural substrates and products in Arabidopsis sp.: ATP + 1-phosphatidyl-1D-myo-inositol -> ADP + 1-phosphatidyl-1D-myo-inositol 4-phosphate (type III enzymes are responsible for distinct phosphoinositide pools) [Stevenson-Paulik 2003]
Substrates and products in Arabidopsis sp.: ATP + 1-phosphatidyl-1D-myo-inositol -> ADP + 1-phosphatidyl-1D-myo-inositol 4-phosphate [Stevenson-Paulik 2003]
Cloning in Arabidopsis sp.: type III enzyme expressed in Spodoptera frugiperda [Stevenson-Paulik 2003]
Substrates and products in Saccharomyces cerevisiae ade5 MATa: ATP + 1-phosphatidyl-1D-myo-inositol -> ADP + 1-phosphatidyl-1D-myo-inositol 4-phosphate [Carman 1992]
Natural substrates and products in Fusarium graminearum PH-1: ATP + 1-phosphatidyl-1D-myo-inositol -> ADP + 1-phosphatidyl-1D-myo-inositol 4-phosphate [Chen 2020]

Enzyme: EC 2.7.1.67: 1-phosphatidylinositol 4-kinase.
Protein in Cricetulus griseus: studied in [Banerji 2010]
Names used in Cricetulus griseus: phosphatidylinositol 4-kinase IIalpha [Banerji 2010]; PI4K [Banerji 2010]; PI4KIIalpha [Banerji 2010]; PtdIns 4-kinase [Banerji 2010]
Protein in Oryctolagus cuniculus: studied in [Tuazon 1987]
Protein in Tatlockia micdadei: studied in [Saha 1989]
Protein in Drosophila melanogaster: studied in [Burgess 2012]
Names used in Drosophila melanogaster: PI4KII [Burgess 2012]; type II phosphatidylinositol 4-kinase [Burgess 2012]
Protein in Trypanosoma cruzi: studied in [Gimenez 2015]
Names used in Trypanosoma cruzi: phosphatidylinositol 4 kinase [Gimenez 2015]; PI4K [Gimenez 2015]
Protein in Nicotiana benthamiana: studied in [Mansi 2019]
Names used in Nicotiana benthamiana: phosphatidylinositol 4-kinase type II [Mansi 2019]; PI4KII [Mansi 2019]
Protein in Triticum aestivum: studied in [Sommarin 1988]
Protein in Canis lupus familiaris: PI4KIIalpha; PI4KIIIbeta [Weixel 2005]
Names used in Canis lupus familiaris: PI4KIIalpha [Weixel 2005]; PI4KIIIbeta [Weixel 2005]; type II PI4Kalpha [Weixel 2005]; type III PI4Kbeta [Weixel 2005]
Protein in Oryza sativa: PI4K2 (Q2KT23) (fragment; Oryza sativa subspecies indica) [Lou 2006]
Names used in Oryza sativa: beta-type phosphatidylinositol 4-kinase [Lou 2006]; PI4K2 [Lou 2006]
Protein in Fusarium graminearum: studied in [Chen 2020]
Names used in Fusarium graminearum: Lsb6 [Chen 2020]; PI4KII [Chen 2020]; type II phosphoinositide 4-kinase [Chen 2020]
Protein in Trypanosoma brucei: studied in [Rodgers 2007]
Names used in Trypanosoma brucei: PI4KIII-beta [Rodgers 2007]; type III phosphatidylinositol 4-kinase beta [Rodgers 2007]
Protein in Chlorocebus sabaeus: studied in [Yang 2012]
Names used in Chlorocebus sabaeus: phosphatidylinositol 4-kinase IIIbeta [Yang 2012]
Protein in Arabidopsis sp.: studied in [Stevenson-Paulik 2003]
Protein in Saccharomyces cerevisiae ade5 MATa: studied in [Carman 1992]
Protein in Fusarium graminearum PH-1: studied in [Chen 2020]
Protein in Saccharomyces cerevisiae TKYM107: three PtdIns 4-kinases: Pik1, Stt4, and Lsb6 [Wang 2012]

References:
[Sommarin 1988] Sommarin, M.; Sandelius, A.S. Phosphatidylinositol and phosphatidylinositolphosphate kinases in plant plasma membranes (1988), Biochim. Biophys. Acta, 958, 268-278.
[Tuazon 1987] Tuazon, P.T.; Traugh, J.A. Phosphatidylinositol kinases from rabbit reticulocytes (1987), Methods Enzymol., 141, 210-222.
[Carman 1992] Carman, G.M.; Belunis, C.J.; Nickels, J.T. Phosphatidylinositol 4-kinase from yeast (1992), Methods Enzymol., 209, 183-189.
[Saha 1989] Saha, A.K.; Dowling, J.N.; Mukhopadhyay, N.K.; Glew, R.H. Legionella micdadei protein kinase catalyzes phosphorylation of tubulin and phosphatidylinositol (1989), J. Bacteriol., 171, 5103-5110.
[Stevenson-Paulik 2003] Stevenson-Paulik, J.; Love, J.; Boss, W.F. Differential regulation of two Arabidopsis type III phosphatidylinositol 4-kinase isoforms. A regulatory role for the pleckstrin homology domain (2003), Plant Physiol., 132, 1053-1064.
[Weixel 2005] Weixel, K.M.; Blumental-Perry, A.; Watkins, S.C.; Aridor, M.; Weisz, O.A. Distinct Golgi populations of phosphatidylinositol 4-phosphate regulated by phosphatidylinositol 4-kinases (2005), J. Biol. Chem., 280, 10501-10508.
[Rodgers 2007] Rodgers, M.J.; Albanesi, J.P.; Phillips, M.A. Phosphatidylinositol 4-kinase III-beta is required for golgi maintenance and cytokinesis in Trypanosoma brucei (2007), Eukaryot. Cell, 6, 1108-1118.
[Lou 2006] Lou, Y.; Ma, H.; Lin, W.H.; Chu, Z.Q.; Mueller-Roeber, B.; Xu, Z.H.; Xue, H.W. The highly charged region of plant beta-type phosphatidylinositol 4-kinase is involved in membrane targeting and phospholipid binding (2006), Plant Mol. Biol., 60, 729-746.
[Burgess 2012] Burgess, J.; Del Bel, L.M.; Ma, C.I.; Barylko, B.; Polevoy, G.; Rollins, J.; Albanesi, J.P.; Kraemer, H.; Brill, J.A. Type II phosphatidylinositol 4-kinase regulates trafficking of secretory granule proteins in Drosophila (2012), Development, 139, 3040-3050.
[Wang 2012] Wang, K.; Yang, Z.; Liu, X.; Mao, K.; Nair, U.; Klionsky, D.J. Phosphatidylinositol 4-kinases are required for autophagic membrane trafficking (2012), J. Biol. Chem., 287, 37964-37972.
[Yang 2012] Yang, N.; Ma, P.; Lang, J.; Zhang, Y.; Deng, J.; Ju, X.; Zhang, G.; Jiang, C. Phosphatidylinositol 4-kinase IIIbeta is required for severe acute respiratory syndrome coronavirus spike-mediated cell entry (2012), J. Biol. Chem., 287, 8457-8467.
[Banerji 2010] Banerji, S.; Ngo, M.; Lane, C.F.; Robinson, C.A.; Minogue, S.; Ridgway, N.D. Oxysterol binding protein-dependent activation of sphingomyelin synthesis in the Golgi apparatus requires phosphatidylinositol 4-kinase IIalpha (2010), Mol. Biol. Cell, 21, 4141-4150.
[Gimenez 2015] Gimenez, A.M.; Gesumaria, M.C.; Schoijet, A.C.; Alonso, G.D.; Flawia, M.M.; Racagni, G.E.; Machado, E.E. Phosphatidylinositol kinase activities in Trypanosoma cruzi epimastigotes (2015), Mol. Biochem. Parasitol., 203, 14-24.
[Chen 2020] Chen, L.; Zhang, L.; Mei, X.; Wang, C.; Guo, Z.; Li, L.; Li, B.; Liang, Y.; Zou, S.; Dong, H. The type II phosphoinositide 4-kinase FgLsb6 is important for the development and virulence of Fusarium graminearum (2020), Fungal Genet. Biol., 144, 103443 .
[Mansi 2019] Mansi, H.; Kushwaha, N.K.; Singh, A.K.; Karim, M.J.; Chakraborty, S. Nicotiana benthamiana phosphatidylinositol 4-kinase type II regulates chilli leaf curl virus pathogenesis (2019), Mol. Plant Pathol., 20, 1408-1424 .